NUDT11 (nudix (nucleoside diphosphate linked moiety X)-type motif 11)
Signalling relations curated in SPIKE. Organism: Homo sapiens.

- Interacts with: TRAF6 (Y2H) [PMID 17145710, 17353931]